# Medium-chain acyl-CoA
KEGG compound C21926

[Properties]
* Formula: C24H39N7O17P3SR

[Reactions]
* ATP + Medium-chain fatty acid + CoA <=> AMP + Diphosphate + Medium-chain acyl-CoA (R00389, EC 6.2.1.2)

[Comment]
* Generic compound in reaction hierarchy

[Cross-references]
* PubChem: 376218959
